# C7orf33
Organism: Homo sapiens
Identifier: Q8WU49
Protein name: Uncharacterized protein C7orf33

Regulation collected from pathway and interaction resources:
1. AR (Androgen receptor) regulates transcription of C7orf33 [HTRIdb; PMID 20610535]